Pathway figure: Summary of the molecular processes during COVID-19 infections that are affected in DS
Paper: Network analysis of Down syndrome and SARS-CoV-2 identifies risk and protective factors for COVID-19. Ilario De Toma, et al. Sci Rep. 2021;11:1930. PMC7820501, F4
Candidate Homo sapiens genes, from OCR of the figure and alias matching: TMPRSS2, FURIN, ACE2, STAT1, BST2, ADAMTS1, RNASEL, RNASE1, IL10, CXCL10

Caption: Summary of the molecular processes during COVID-19 infections that are affected in DS. The figure recapitulates the pathways affected in DS, and how they contribute to Sars-Cov-2 infection and the severity of COVID-19. Mechanisms contributing to viral entry: viral entry could be facilitated in DS thanks to TMPRSS2 triplication that leads to increased activation of the viral S-protein and also thanks to tight junctions’ downregulation, since tight junctions hamper virus’ endocytosis. Another protease able to prime the S-protein is FURIN, which can be inhibited by EGCG, a polyphenol that has been used in DS individuals. Mechanisms involved in inflammation and viral replication: triplication of IFNAR1/2 results in activation of the interferon (IFN) I response and subsequently of the JAK/STAT/OAS pathway, that in turn, leads both to increased inflammation but also to activation of the RNAseL that could degrade the viral RNA. We detected upregulation in DS of the interferon-induced antiviral proteins IFI27, BST2, IFITM1, that inhibit viral genome release. ER stress, the unfolded protein response, and the IFN signaling lead to upregulation of EIF2AK2 that phosphorylate/inactivated EIF2α leading to the block of protein synthesis. The virus inhibits EIF2AK2 to allow viral replication, while in DS upregulation of EIF2AK2 together with downregulation of the phosphatase PPP1CA might block protein synthesis. However, the downregulation of nucleoporins in DS might instead favor viral replication. The viral protein M inhibits AST1 leading to apoptosis which could be counteracted in DS by AKT1 upregulation. Mechanisms involved in the severity of COVID-19: the IFN signaling also leads to increased bradykinin signaling (via ACE2 upregulation), that together with higher levels of CPA3 and ADAMTS1 can lead to lung fibrosis. The IFN signaling eventually downregulates the NLRP3 inflammasome (that is normally activated by the viral orf3a) which is downregulated in DS, leading to higher susceptibility to secondary bacterial infections. Finally, the cytokine storm could be potentiated in DS as a result of increased levels of the chemokine CXCL10 and IL10 that leads to increased fibrocytes and M2 macrophages activation leading to lung fibrosis. Upper red arrows indicate that the given gene is upregulated, blue down arrow, downregulated.
